Betacoronavirus activation of the IRE1A/XBP1 pathway and downstream effects on interferon signaling
SARS-CoV-2 diverges from other betacoronaviruses in only partially activating the IRE1α/XBP1 ER stress pathway in human lung-derived cells. Long C. Nguyen, et al. bioRxiv. 2022 Jun 13:2021.12.30.474519. PMC9275661, F8

MHV, OC43 and MERS-CoV infection induces ER stress that leads to IRE1α autophosphorylation and downstream IRE1α RNase mediated XBP1 splicing producing XBP1s. In contrast, SARS-CoV-2 infection only partially activates IRE1α through autophosphorylation but prevents the activation of the RNase activity. XBP1s maintains a low basal level upon SARS-CoV-2 infection. MERS, OC43 and MHV efficiently antagonize dsRNA induction of IFN signaling. In contrast, SARS-CoV-2 allows dsRNA induction of some IFN signaling and basal XBP1s potentiates the induction of IFN signaling upon SARS-CoV-2 infection.
